# C1y-C2b:O1a-*:C1x+C1z-C1b+C2c; C1z-C2c:O2x-*:C1a+C1b+C1y-C1a+C1b+C2b; O2x-O1c:C1z-*:P1b-P1b
KEGG reaction class RC01486 (atom-type changes at the reaction centre, the different atoms and the matched atoms)

Substrate-product pairs:
* 2-C-Methyl-D-erythritol 2,4-cyclodiphosphate / 1-Hydroxy-2-methyl-2-butenyl 4-diphosphate

Reactions:
* 2-C-Methyl-D-erythritol 2,4-cyclodiphosphate + 2 Reduced ferredoxin <=> 1-Hydroxy-2-methyl-2-butenyl 4-diphosphate + H2O + 2 Oxidized ferredoxin (R08689)
* 1-Hydroxy-2-methyl-2-butenyl 4-diphosphate + H2O + Oxidized flavodoxin <=> 2-C-Methyl-D-erythritol 2,4-cyclodiphosphate + Reduced flavodoxin (R10859)

Pathways:
* Terpenoid backbone biosynthesis (rn00900)
* Metabolic pathways (rn01100)
* Biosynthesis of secondary metabolites (rn01110)

Orthologs:
* (E)-4-hydroxy-3-methylbut-2-enyl-diphosphate synthase [EC:1.17.7.1 1.17.7.3] (K03526)
